Relations of Homo sapiens ZNF619 in Comparative Toxicogenomics Database, through Pathway Commons

ZNF619 is affected by aflatoxin B1 [PMID 30157460]; atrazine [PMID 22378314]; ozone [PMID 35430440]; testosterone [PMID 33359661].